Zinnimidine
KEGG compound C10626

Properties
Formula: C15H19NO3
Exact mass: 261.1365
Mol weight: 261.32

Cross-references
CAS: 148717-77-5
PubChem: 12809
ChEBI: 10116
KNApSAcK: C00002370
NIKKAJI: J640.359J
